MNXR133202: reaction in the MetaNetX namespace

Reaction: 3-oxopropanoate (MNXM1368841) + 2 H(+) (MNXM1) + bromide (MNXM740736) = trans-3-Bromoacrylic acid (MNXM169279) + H2O (WATER)
Mass and charge balanced.
Compounds:
- 3-oxopropanoate (MNXM1368841; chebi:33190), C3H3O3, charge -1, SMILES O=CCC(=O)[O-]
- H(+) (MNXM1; mnx:PROTON), H, charge 1, SMILES [H+]
- bromide (MNXM740736; chebi:15858), Br, charge -1, SMILES [Br-]
- trans-3-Bromoacrylic acid (MNXM169279; sabiorkM:21212), C3H3BrO2, charge 0, SMILES O=C(O)/C=C\Br
- H2O (WATER; mnx:WATER), H2O, charge 0, SMILES [H]O[H]
EC numbers: 3.8.1

The same reaction in each source database:
- SABIO-RK 7115: H2O + trans-3-Bromoacrylic acid = 3-Oxopropanoate + Hydrobromic acid
